KTR1 (SGD:S000005625)
Organism: Saccharomyces cerevisiae S288C
Type: Gene Ontology causal activity model

Annotated activities:
- KTR1 has alpha-1,2-mannosyltransferase activity [direct assay: PMID 9020857]
- KTR1 acts in protein N-linked glycosylation [genetic interaction: PMID 9182588]
- KTR1 acts in protein O-linked glycosylation [genetic interaction: PMID 9182588]
Other statements:
- KTR1 (located in Golgi apparatus) [direct assay: PMID 8631921]
- KTR1 (located in fungal-type vacuole membrane) [high throughput direct assay: PMID 26928762]
- KTR1 (located in fungal-type vacuole) [high throughput direct assay: PMID 26928762]